Putative small intestine sodium-dependent phosphate transport protein (gene SLC17A4, UniProt Q9Y2C5, HMDBP06438, locus 6p22.2); also called Solute carrier family 17 member 4

Organism: Homo sapiens
Location: Membrane; Multi-pass membrane protein (Potential)
General function: Involved in transmembrane transport
Specific function: May be involved in actively transporting phosphate into cells via Na(+) cotransport (By similarity).
Domains: MFS_1 (PF07690)

Associated metabolites:
Sodium

Gene Ontology:
Biological process: phosphate-containing compound metabolic process
Cellular component: integral to plasma membrane
Molecular function: sodium:phosphate symporter activity
Process: transmembrane transport; transport; establishment of localization

References:
PMID 14574404, PMID 15489334, PMID 10319585